Closterovirus replicase polyprotein 1ab
KEGG ortholog K21077
Symbol: 1a-1b

Functional classification:
- KEGG Orthology (KO) > Brite Hierarchies > Viral protein families > Viral proteins
- Viral proteins > +ssRNA viruses > Closteroviridae

References:
- Agranovsky AA et al. Beet yellows closterovirus: complete genome structure and identification of a leader papain-like thiol protease. Virology 198:311-24 (1994) PMID:8259666
- Peng CW et al. Leader proteinase of beet yellows virus functions in long-distance transport. J Virol 77:2843-9 (2003) doi:10.1128/JVI.77.5.2843-2849.2003
